Pathway figure: TLR4 in parthanatos and the MyD88 and/or the PI3K signaling pathway in parthanatos
Paper: Erlotinib protests against LPS-induced parthanatos through inhibiting macrophage surface TLR4 expression. Qiong Xue, et al. Cell Death Discov. 2021;7:181. PMC8290014, F6
Candidate Homo sapiens genes, from OCR of the figure and alias matching: MYD88, TLR4, EGFR

Caption: One of the reasons that LPS-induced ROS production leads to parthanatos. Erlotinib could inhibit the cells surface TLR4 expression and alleviated the parthanatos in response to LPS. This may be through the MyD88 and/or the PI3K signaling pathway. Besides, erlotinib inhibits the generation of ROS, which in turns inhibits parthanatos.
